Creatine pathway
KEGG module M00047
Class: Pathway modules > Amino acid metabolism > Arginine and proline metabolism

Reaction steps
1. L-Arginine => Guanidinoacetate. L-Arginine + Glycine <=> L-Ornithine + Guanidinoacetate (R00565, EC 2.1.4.1); catalysed by glycine amidinotransferase (GATM, K00613). Genes: human GATM.
2. Guanidinoacetate => Creatine. S-Adenosyl-L-methionine + Guanidinoacetate <=> S-Adenosyl-L-homocysteine + Creatine (R01883, EC 2.1.1.2); catalysed by guanidinoacetate N-methyltransferase (GAMT, K00542). Genes: human GAMT.
3. Creatine => Phosphocreatine. ATP + Creatine <=> ADP + Phosphocreatine (R01881, EC 2.7.3.2); catalysed by creatine kinase (K00933), creatine kinase M-type (CKM, K27382). Genes: human CKB, CKM, CKMT1B, CKMT2, CKMT1A.
4. Phosphocreatine => Creatinine. Phosphocreatine <=> Creatinine + Orthophosphate (R07420).

Required orthologs, block by block
1. glycine amidinotransferase (GATM, K00613)
2. guanidinoacetate N-methyltransferase (GAMT, K00542)
3. creatine kinase (K00933) or creatine kinase M-type (CKM, K27382)

Logical definition
K00613 K00542 (K00933,K27382)

Organisms with the complete set
* 540 genomes: Animals 512, Other 25, Protists 3
* Including Homo sapiens (human), Mus musculus (house mouse)

Pathways
* Glycine, serine and threonine metabolism (map00260)
* Arginine and proline metabolism (map00330)
* Metabolic pathways (map01100)
